MNXR109932: reaction in the MetaNetX namespace

Reaction: UDP + G00102 = Galactosylgloboside + UDP-N-acetyl-D-glucosamine
Not balanced or not checked.
EC numbers: 2.4.1.-

The same reaction in each source database:
- KEGG R05902: UDP-N-acetyl-D-glucosamine + Galactosylgloboside <=> UDP + G00102
